A KEGG reference pathway (all organisms)

[Reaction sequence 1]
1) L-Tryptophan => L-Formylkynurenine. Reaction R00678: L-Tryptophan + Oxygen <=> L-Formylkynurenine [EC 1.13.11.11, 1.13.11.52]. Catalysed by tryptophan 2,3-dioxygenase (TDO2, kynA, K00453); indoleamine 2,3-dioxygenase (IDO, INDO, K00463). Genes: human TDO2, IDO2, IDO1; budding yeast BNA2.
2) L-Formylkynurenine => L-Kynurenine. Reaction R01959: L-Formylkynurenine + H2O <=> Formate + L-Kynurenine [EC 3.5.1.9]. Catalysed by arylformamidase (AFMID, K01432); arylformamidase (kynB, K07130); kynurenine formamidase (BNA7, K14263). Genes: human AFMID; budding yeast BNA7.
3) L-Kynurenine => 3-Hydroxy-L-kynurenine. Reaction R01960: L-Kynurenine + Oxygen + NADPH + H+ <=> 3-Hydroxy-L-kynurenine + NADP+ + H2O [EC 1.14.13.9]. Catalysed by kynurenine 3-monooxygenase (KMO, BNA4, K00486). Genes: human KMO; budding yeast BNA4.
4) 3-Hydroxy-L-kynurenine => 3-Hydroxyanthranilate. Reaction R02668: 3-Hydroxy-L-kynurenine + H2O <=> 3-Hydroxyanthranilate + L-Alanine [EC 3.7.1.3]. Catalysed by kynureninase (KYNU, kynU, K01556). Genes: human KYNU; budding yeast BNA5.
5) 3-Hydroxyanthranilate => 2-Amino-3-carboxymuconate semialdehyde. Reaction R02665: 3-Hydroxyanthranilate + Oxygen <=> 2-Amino-3-carboxymuconate semialdehyde [EC 1.13.11.6]. Catalysed by 3-hydroxyanthranilate 3,4-dioxygenase (HAAO, K00452). Genes: human HAAO; budding yeast BNA1.
6) 2-Amino-3-carboxymuconate semialdehyde => 2-Aminomuconate semialdehyde. Reaction R04323: 2-Amino-3-carboxymuconate semialdehyde <=> 2-Aminomuconate semialdehyde + CO2 [EC 4.1.1.45]. Catalysed by aminocarboxymuconate-semialdehyde decarboxylase (ACMSD, K03392). Genes: human ACMSD.
7) 2-Aminomuconate semialdehyde => 2-Aminomuconate. Reaction R03889: 2-Aminomuconate semialdehyde + NAD+ + H2O <=> 2-Aminomuconate + H+ + NADH [EC 1.2.1.32]. Catalysed by aminomuconate-semialdehyde/2-hydroxymuconate-6-semialdehyde dehydrogenase (dmpC, xylG, K10217); aminomuconate-semialdehyde dehydrogenase (ALDH8A1, K23234). Genes: human ALDH8A1.

[Reaction sequence 2]
1) L-Tryptophan => 5-Hydroxy-L-tryptophan. Reaction R01814: Tetrahydrobiopterin + L-Tryptophan + Oxygen <=> 5-Hydroxy-L-tryptophan + Dihydrobiopterin + H2O [EC 1.14.16.4]. Catalysed by tryptophan 5-monooxygenase (TPH1_2, K00502). Genes: human TPH2, TPH1.
2) 5-Hydroxy-L-tryptophan => Serotonin. Reaction R02701: 5-Hydroxy-L-tryptophan <=> Serotonin + CO2 [EC 4.1.1.28]. Catalysed by aromatic-L-amino-acid/L-tryptophan decarboxylase (DDC, TDC, K01593). Genes: human DDC; Arabidopsis AAS.
3) Serotonin => N-Acetylserotonin. Reaction R02911: Acetyl-CoA + Serotonin <=> CoA + N-Acetylserotonin [EC 2.3.1.87]. Catalysed by arylalkylamine N-acetyltransferase (AANAT, K00669); aralkylamine N-acetyltransferase (SNAT, K22450). Genes: human AANAT; Arabidopsis AT1G26220, NSI.
4) N-Acetylserotonin => Melatonin. Reaction R03130: S-Adenosyl-L-methionine + N-Acetylserotonin <=> S-Adenosyl-L-homocysteine + Melatonin [EC 2.1.1.4]. Catalysed by acetylserotonin O-methyltransferase (ASMT, K00543); caffeic acid 3-O-methyltransferase / acetylserotonin O-methyltransferase / flavone 3'-O-methyltransferase (COMT, K13066); acetylserotonin O-methyltransferase, plant (ASMT, K22588). Genes: human ASMT; Arabidopsis OMT1, AT4G35150, AT4G35160.

[Reaction sequence 3]
1) L-Tryptophan => Tryptamine. Reaction R00685: L-Tryptophan <=> Tryptamine + CO2 [EC 4.1.1.105, 4.1.1.28]. Catalysed by aromatic-L-amino-acid/L-tryptophan decarboxylase (DDC, TDC, K01593); L-tryptophan decarboxylase (PSID, K22433). Genes: human DDC; Arabidopsis AAS.
2) Tryptamine => Serotonin. Reaction R12659: Tryptamine + [Reduced NADPH---hemoprotein reductase] + Oxygen <=> Serotonin + [Oxidized NADPH---hemoprotein reductase] + H2O [EC 1.14.14.186, 1.14.-.-]. Catalysed by tryptamine 5-hydroxylase (CYP71P1, K24541).
3) Serotonin => N-Acetylserotonin. Reaction R02911 (AANAT, SNAT), as in step 3 of reaction sequence 2.
4) N-Acetylserotonin => Melatonin. Reaction R03130 (ASMT, COMT), as in step 4 of reaction sequence 2.

[Reaction sequence 4]
1) L-Tryptophan => L-Formylkynurenine. Reaction R00678 (TDO2, IDO), as in step 1 of reaction sequence 1.
2) L-Formylkynurenine => L-Kynurenine. Reaction R01959 (AFMID, kynB, BNA7), as in step 2 of reaction sequence 1.
3) L-Kynurenine => 3-Hydroxy-L-kynurenine. Reaction R01960 (KMO), as in step 3 of reaction sequence 1.
4) 3-Hydroxy-L-kynurenine => 3-Hydroxyanthranilate. Reaction R02668 (KYNU), as in step 4 of reaction sequence 1.
5) 3-Hydroxyanthranilate => 2-Amino-3-carboxymuconate semialdehyde. Reaction R02665 (HAAO), as in step 5 of reaction sequence 1.
6) 2-Amino-3-carboxymuconate semialdehyde => Quinolinate. Reaction R04293: Quinolinate + H2O <=> 2-Amino-3-carboxymuconate semialdehyde. Non-enzymatic.
7) Quinolinate => Nicotinate D-ribonucleotide. Reaction R03348: Nicotinate D-ribonucleotide + Diphosphate + CO2 <=> Quinolinate + 5-Phospho-alpha-D-ribose 1-diphosphate [EC 2.4.2.19]. Catalysed by nicotinate-nucleotide pyrophosphorylase (carboxylating) (nadC, QPRT, K00767). Genes: human QPRT; budding yeast BNA6; Arabidopsis QPT; E. coli nadC.
8) Nicotinate D-ribonucleotide => Deamino-NAD+. Reaction R03005: ATP + Nicotinate D-ribonucleotide <=> Diphosphate + Deamino-NAD+ [EC 2.7.7.1, 2.7.7.18]. Catalysed by nicotinate-nucleotide adenylyltransferase (nadD, K00969); nicotinamide mononucleotide adenylyltransferase (NMNAT, K06210). Genes: human NMNAT2, NMNAT3, NMNAT1; budding yeast NMA2, NMA1; Arabidopsis NMNAT; E. coli nadD.
9) Deamino-NAD+ => NAD+. Reaction R00189: ATP + Deamino-NAD+ + Ammonia <=> AMP + Diphosphate + NAD+ [EC 6.3.1.5, 6.3.5.1]. Catalysed by NAD+ synthase (nadE, K01916). Genes: E. coli nadE. Alternatively: Reaction R00257: ATP + Deamino-NAD+ + L-Glutamine + H2O <=> AMP + Diphosphate + NAD+ + L-Glutamate [EC 6.3.5.1]. Catalysed by NAD+ synthase (glutamine-hydrolysing) (NADSYN1, QNS1, K01950). Genes: human NADSYN1; budding yeast QNS1; Arabidopsis AT1G55090.

[Further reactions]
  L-Tryptophan => Indole. Reaction R00673: L-Tryptophan + H2O <=> Indole + Pyruvate + Ammonia [EC 4.1.99.1]. Catalysed by tryptophanase (tnaA, K01667). Genes: E. coli tnaA.
  Indole => 2-Formylaminobenzaldehyde. Reaction R02338: Indole + Oxygen <=> 2-Formylaminobenzaldehyde [EC 1.13.11.17]. Enzyme: indole 2,3-dioxygenase.
  Indole => Indoxyl. Reaction R02339: Indole + Oxygen + NADPH + H+ <=> Indoxyl + H2O + NADP+ [EC 1.14.16.-].
  Indoxyl => N-Acetylindoxyl. Reaction R03911: N-Acetylindoxyl <=> Indoxyl.
  N-Acetylindoxyl => N-Acetylisatin. Reaction R03873: N-Acetylisatin <=> N-Acetylindoxyl + Oxygen [EC 1.7.3.2]. Enzyme: acetylindoxyl oxidase.
  Reaction R08609: Indole <=> Indole-3-acetate [EC 2.5.1.-].
  Indole-3-acetate => 3-Methyldioxyindole. Reaction R03092: Indole-3-acetate + Oxygen <=> 3-Methyldioxyindole + CO2.
  Indole-3-acetate => 2-Formaminobenzoylacetate. Reaction R03097: Indole-3-acetate + Oxygen <=> 2-Formaminobenzoylacetate [EC 1.13.11.-].
  2-Formaminobenzoylacetate => Anthranilate. Reaction R00991: Anthranilate <=> 2-Formaminobenzoylacetate.
  Anthranilate => 3-Hydroxyanthranilate. Reaction R09517: Anthranilate + FADH2 + Oxygen <=> 3-Hydroxyanthranilate + FAD + H2O [EC 1.14.14.8]. Catalysed by anthranilate 3-monooxygenase (FAD) / 4-hydroxyphenylacetate 3-monooxygenase (K16901); FAD reductase [NAD(P)H] (K16902).
  3-Hydroxyanthranilate => 2-Aminophenol. Reaction R02669: 3-Hydroxyanthranilate <=> 2-Aminophenol + CO2 [EC 4.1.1.-].
  2-Aminophenol => 2-Aminophenoxazin-3-one. Reaction R00074: 4 2-Aminophenol + 3 Oxygen <=> 2 2-Aminophenoxazin-3-one + 6 H2O [EC 1.10.3.4]. Catalysed by grixazone synthase / o-aminophenol oxidase (griF, K20204); o-aminophenol oxidase (phsA, K20219).
  3-Hydroxyanthranilate => Cinnavalininate. Reaction R02670: 2 3-Hydroxyanthranilate + 4 Oxygen <=> Cinnavalininate + 2 Superoxide + 2 Hydrogen peroxide + 2 H+ [EC 1.11.1.21, 1.11.1.6]. Catalysed by catalase (katE, CAT, K03781); catalase-peroxidase (katG, K03782). Genes: human CAT; budding yeast CTA1, CTT1; Arabidopsis CAT3, CAT1, CAT2; E. coli katE, katG.
  3-Hydroxyanthranilate => 3-Methoxyanthranilate. Reaction R02671: 3-Hydroxyanthranilate + S-Adenosyl-L-methionine <=> 3-Methoxyanthranilate + S-Adenosyl-L-homocysteine [EC 2.1.1.-].
  Indole-3-acetate => Skatole. Reaction R12303: Indole-3-acetate <=> Skatole + CO2 [EC 4.1.1.115]. Catalysed by indoleacetate decarboxylase (iad, K23384).
  Indole-3-acetate => 2-Oxoindole-3-acetate. Reaction R12501: Indole-3-acetate + 2-Oxoglutarate + Oxygen <=> 2-Oxoindole-3-acetate + Succinate + CO2 [EC 1.14.11.-]. Catalysed by 2-oxoglutarate-dependent dioxygenase (DAO, K23947). Genes: Arabidopsis AT1G14120, AT1G14130.
  Links L-Tryptophan and Indolepyruvate. Reaction R00675: L-Tryptophan + NAD+ + H2O <=> Indolepyruvate + Ammonia + NADH + H+ [EC 1.4.1.19]. Catalysed by tryptophan dehydrogenase (K28781).
  Indolepyruvate => 3-Methylindolepyruvate. Reaction R01973: S-Adenosyl-L-methionine + Indolepyruvate <=> S-Adenosyl-L-homocysteine + 3-Methylindolepyruvate [EC 2.1.1.47]. Enzyme: indolepyruvate C-methyltransferase.
  Indolepyruvate => Indole-3-acetaldehyde. Reaction R01974: Indolepyruvate <=> Indole-3-acetaldehyde + CO2 [EC 4.1.1.43, 4.1.1.74]. Catalysed by indolepyruvate decarboxylase (ipdC, K04103).
  Indole-3-acetaldehyde => Indole-3-acetate. Reaction R02678: Indole-3-acetaldehyde + NAD+ + H2O <=> Indole-3-acetate + NADH + H+ [EC 1.2.1.3]. Catalysed by aldehyde dehydrogenase (NAD+) (ALDH, K00128); aldehyde dehydrogenase family 9 member A1 (ALDH9A1, K00149); aldehyde dehydrogenase family 7 member A1 (ALDH7A1, K14085). Genes: human ALDH2, ALDH1B1, ALDH3A2, ALDH9A1, ALDH7A1; budding yeast ALD5, HFD1, ALD3, ALD2, ALD4, ALD6; Arabidopsis ALDH2B7, ALDH3H1, ALDH2B4, ALDH22A1, ALDH3I1, ALDH3F1, ALDH7B4.
  Indole-3-acetaldehyde => Indole-3-ethanol. Reaction R02679: Indole-3-ethanol + NAD+ <=> Indole-3-acetaldehyde + NADH + H+ [EC 1.1.1.190]. Enzyme: indole-3-acetaldehyde reductase (NADH).
  Indole-3-acetaldehyde => Indole-3-ethanol. Reaction R02680: Indole-3-ethanol + NADP+ <=> Indole-3-acetaldehyde + NADPH + H+ [EC 1.1.1.191]. Enzyme: indole-3-acetaldehyde reductase (NADPH).
  Indole-3-acetaldehyde => Indole-3-acetate. Reaction R02681: Indole-3-acetaldehyde + Oxygen + H2O <=> Indole-3-acetate + Hydrogen peroxide [EC 1.2.3.7]. Catalysed by indole-3-acetaldehyde oxidase (AAO1_2, K11817); benzaldehyde dehydrogenase (NAD+) / indole-3-acetaldehyde oxidase (AAO4, K22417). Genes: Arabidopsis AAO2, AO1, AO4.
  Indolepyruvate => Indole-3-acetate. Reaction R10181: Indolepyruvate + NADPH + H+ + Oxygen <=> Indole-3-acetate + NADP+ + H2O + CO2 [EC 1.14.13.168]. Catalysed by indole-3-pyruvate monooxygenase (YUCCA, K11816). Genes: Arabidopsis YUC9, YUC3, YUC11, YUC10, YUC7, YUC2, YUC8, YUC1, YUC4, YUC6, YUC5.
  Indolepyruvate => L-Tryptophan. Reaction R12055: L-Methionine + Indolepyruvate <=> 4-Methylthio-2-oxobutanoic acid + L-Tryptophan [EC 2.6.1.-]. Catalysed by aromatic aminotransferase (ISS1, VAS1, K00837). Genes: Arabidopsis AT1G80360.
  L-Tryptophan => Indolepyruvate. Reaction R00677: L-Tryptophan + H2O + Oxygen <=> Indolepyruvate + Ammonia + Hydrogen peroxide [EC 1.4.3.2]. Catalysed by L-amino-acid oxidase (IL4I1, K03334). Genes: human IL4I1.
  Indolepyruvate => (R)-(Indol-3-yl)lactate. Reaction R12256: (R)-(Indol-3-yl)lactate + NAD+ <=> Indolepyruvate + NADH + H+ [EC 1.1.1.110]. Catalysed by aromatic 2-oxoacid reductase (fldH, K23109).
  Indolepyruvate => Didemethylasterriquinone D. Reaction R13526: 2 ATP + 2 Indolepyruvate <=> 2 AMP + 2 Diphosphate + Didemethylasterriquinone D [EC 6.4.1.12]. Catalysed by didemethylasterriquinone D synthase (tdiA, K28345).
  L-Tryptophan => (Indol-3-yl)acetamide. Reaction R00679: L-Tryptophan + Oxygen <=> (Indol-3-yl)acetamide + CO2 + H2O [EC 1.13.12.3]. Catalysed by tryptophan 2-monooxygenase (iaaM, K00466).
  (Indol-3-yl)acetamide => Indole-3-acetate. Reaction R03096: (Indol-3-yl)acetamide + H2O <=> Indole-3-acetate + Ammonia [EC 3.5.1.4, 3.5.1.-]. Catalysed by amidase (amiE, K01426); indoleacetamide hydrolase (iaaH, K21801). Genes: budding yeast AMD2; Arabidopsis AMI1, AT4G34880.
  L-Tryptophan => (Indol-3-yl)glycolaldehyde. Reaction R00681: L-Tryptophan + Oxygen <=> (Indol-3-yl)glycolaldehyde + Ammonia + CO2 [EC 1.13.99.3]. Enzyme: tryptophan 2'-dioxygenase.
  L-Tryptophan => Indolepyruvate. Reaction R00684: L-Tryptophan + 2-Oxoglutarate <=> Indolepyruvate + L-Glutamate [EC 2.6.1.27]. Catalysed by tryptophan aminotransferase (Tam1, K14265).
  L-Tryptophan => Indole-3-acetaldehyde oxime. Reaction R08160: L-Tryptophan + 2 [Reduced NADPH---hemoprotein reductase] + 2 Oxygen <=> Indole-3-acetaldehyde oxime + 2 [Oxidized NADPH---hemoprotein reductase] + CO2 + 3 H2O [EC 1.14.14.156]. Enzyme: tryptophan N-monooxygenase.
  Indole-3-acetaldehyde oxime => 3-Indoleacetonitrile. Reaction R04093: Indole-3-acetaldehyde oxime <=> 3-Indoleacetonitrile + H2O [EC 4.8.1.3]. Catalysed by indoleacetaldoxime dehydratase (CYP71A13, K11868). Genes: Arabidopsis CYP71A18, CYP71A12, CYP71A13.
  3-Indoleacetonitrile => Indole-3-acetate. Reaction R03093: 3-Indoleacetonitrile + 2 H2O <=> Indole-3-acetate + Ammonia [EC 3.5.5.1]. Catalysed by nitrilase (K01501). Genes: budding yeast NIT1; Arabidopsis NIT2, NIT1, NIT3.
  3-Indoleacetonitrile => (Indol-3-yl)acetamide. Reaction R04020: (Indol-3-yl)acetamide <=> 3-Indoleacetonitrile + H2O [EC 4.2.1.84]. Catalysed by nitrile hydratase subunit alpha (nthA, K01721); nitrile hydratase subunit beta (nthB, K20807).
  Indole-3-acetaldehyde oxime => S-(Indolylmethylthiohydroximoyl)-L-cysteine. Reaction R08168: Indole-3-acetaldehyde oxime + L-Cysteine + NADPH + Oxygen + H+ <=> S-(Indolylmethylthiohydroximoyl)-L-cysteine + NADP+ + 2 H2O [EC 1.14.14.45]. Enzyme: aromatic aldoxime N-monooxygenase.
  S-(Indolylmethylthiohydroximoyl)-L-cysteine => Indolylmethylthiohydroximate. Reaction R08170: S-(Indolylmethylthiohydroximoyl)-L-cysteine + H2O <=> Indolylmethylthiohydroximate + Pyruvate + Ammonia [EC 4.4.1.-].
  Indolylmethylthiohydroximate => Indolylmethyl-desulfoglucosinolate. Reaction R08164: Indolylmethylthiohydroximate + UDP-glucose <=> Indolylmethyl-desulfoglucosinolate + UDP [EC 2.4.1.195]. Enzyme: N-hydroxythioamide S-beta-glucosyltransferase.
  Indolylmethyl-desulfoglucosinolate => Glucobrassicin. Reaction R08167: Indolylmethyl-desulfoglucosinolate + 3'-Phosphoadenylyl sulfate <=> Glucobrassicin + Adenosine 3',5'-bisphosphate [EC 2.8.2.24]. Enzyme: aromatic desulfoglucosinolate sulfotransferase.
  Glucobrassicin => 3-Indoleacetonitrile. Reaction R04094: Glucobrassicin + H2O <=> 3-Indoleacetonitrile + D-Glucose + Sulfate + Sulfur [EC 3.2.1.147]. Enzyme: 3.3.1.1 Transferred to.
  Reaction R08606: Indole-3-acetaldehyde oxime <=> Indole-3-acetaldehyde [EC 1.7.3.-].
  L-Tryptophan => Indolepyruvate. Reaction R10180: L-Tryptophan + Pyruvate <=> Indolepyruvate + L-Alanine [EC 2.6.1.99]. Catalysed by L-tryptophan---pyruvate aminotransferase (TAA1, K16903). Genes: Arabidopsis TAR1, TAA1, TAR2.
  L-Formylkynurenine => Formylanthranilate. Reaction R03936: L-Formylkynurenine + H2O <=> Formylanthranilate + L-Alanine [EC 3.7.1.3]. Catalysed by kynureninase (KYNU, kynU, K01556). Genes: human KYNU; budding yeast BNA5.
  Formylanthranilate => Anthranilate. Reaction R00988: Formylanthranilate + H2O <=> Formate + Anthranilate [EC 3.5.1.9]. Catalysed by arylformamidase (AFMID, K01432); arylformamidase (kynB, K07130); kynurenine formamidase (BNA7, K14263). Genes: human AFMID; budding yeast BNA7.
  L-Kynurenine => Anthranilate. Reaction R00987: L-Kynurenine + H2O <=> Anthranilate + L-Alanine [EC 3.7.1.3]. Catalysed by kynureninase (KYNU, kynU, K01556). Genes: human KYNU; budding yeast BNA5.
  L-Kynurenine => 4-(2-Aminophenyl)-2,4-dioxobutanoate. Reaction R01956: L-Kynurenine + 2-Oxoglutarate <=> 4-(2-Aminophenyl)-2,4-dioxobutanoate + L-Glutamate [EC 2.6.1.7]. Catalysed by kynurenine---oxoglutarate transaminase / cysteine-S-conjugate beta-lyase / glutamine---phenylpyruvate transaminase (CCBL, K00816); kynurenine/2-aminoadipate aminotransferase (AADAT, KAT2, K00825); kynurenine aminotransferase (BNA3, K14264). Genes: human KYAT3, KYAT1, AADAT; budding yeast BNA3.
  4-(2-Aminophenyl)-2,4-dioxobutanoate => 4-Hydroxy-2-quinolinecarboxylic acid. Reaction R03445: 4-(2-Aminophenyl)-2,4-dioxobutanoate <=> 4-Hydroxy-2-quinolinecarboxylic acid + H2O [EC 2.6.1.63, 2.6.1.7]. Enzyme: kynurenine---glyoxylate transaminase.
  4-Hydroxy-2-quinolinecarboxylic acid => 7,8-Dihydro-7,8-dihydroxykynurenate. Reaction R03439: 4-Hydroxy-2-quinolinecarboxylic acid + Oxygen + NADH + H+ <=> 7,8-Dihydro-7,8-dihydroxykynurenate + NAD+ [EC 1.14.99.2]. Enzyme: kynurenine 7,8-hydroxylase.
  7,8-Dihydro-7,8-dihydroxykynurenate => 7,8-Dihydroxykynurenate. Reaction R03251: 7,8-Dihydro-7,8-dihydroxykynurenate + NAD+ <=> 7,8-Dihydroxykynurenate + NADH + H+ [EC 1.3.1.18]. Enzyme: kynurenate-7,8-dihydrodiol dehydrogenase.
  7,8-Dihydroxykynurenate => 5-(3'-Carboxy-3'-oxopropenyl)-4,6-dihydroxypicolinate. Reaction R03253: 7,8-Dihydroxykynurenate + Oxygen <=> 5-(3'-Carboxy-3'-oxopropenyl)-4,6-dihydroxypicolinate [EC 1.13.11.10]. Enzyme: 7,8-dihydroxykynurenate 8,8a-dioxygenase.
  5-(3'-Carboxy-3'-oxopropenyl)-4,6-dihydroxypicolinate => 5-(3'-Carboxy-3'-oxopropyl)-4,6-dihydroxypicolinate. Reaction R04910: 5-(3'-Carboxy-3'-oxopropenyl)-4,6-dihydroxypicolinate + NADPH + H+ <=> 5-(3'-Carboxy-3'-oxopropyl)-4,6-dihydroxypicolinate + NADP+ [EC 1.3.1.-].
  5-(3'-Carboxy-3'-oxopropyl)-4,6-dihydroxypicolinate => 5-(2'-Formylethyl)-4,6-dihydroxypicolinate. Reaction R04918: 5-(2'-Formylethyl)-4,6-dihydroxypicolinate + CO2 <=> 5-(3'-Carboxy-3'-oxopropyl)-4,6-dihydroxypicolinate.
  5-(2'-Formylethyl)-4,6-dihydroxypicolinate => 5-(2'-Carboxyethyl)-4,6-dihydroxypicolinate. Reaction R04916: 5-(2'-Formylethyl)-4,6-dihydroxypicolinate + NAD+ + H2O <=> 5-(2'-Carboxyethyl)-4,6-dihydroxypicolinate + NADH + H+ [EC 1.2.1.-].
  5-(2'-Formylethyl)-4,6-dihydroxypicolinate => 5-(2'-Carboxyethyl)-4,6-dihydroxypicolinate. Reaction R04917: 5-(2'-Formylethyl)-4,6-dihydroxypicolinate + NADP+ + H2O <=> 5-(2'-Carboxyethyl)-4,6-dihydroxypicolinate + NADPH + H+ [EC 1.2.1.-].
  4-Hydroxy-2-quinolinecarboxylic acid => 7,8-Dihydro-7,8-dihydroxykynurenate. Reaction R03440: 4-Hydroxy-2-quinolinecarboxylic acid + Oxygen + NADPH + H+ <=> 7,8-Dihydro-7,8-dihydroxykynurenate + NADP+ [EC 1.14.99.2]. Enzyme: kynurenine 7,8-hydroxylase.
  3-Hydroxy-L-kynurenine => 4-(2-Amino-3-hydroxyphenyl)-2,4-dioxobutanoate. Reaction R04171: 3-Hydroxy-L-kynurenine + 2-Oxoglutarate <=> 4-(2-Amino-3-hydroxyphenyl)-2,4-dioxobutanoate + L-Glutamate [EC 2.6.1.7]. Catalysed by kynurenine---oxoglutarate transaminase / cysteine-S-conjugate beta-lyase / glutamine---phenylpyruvate transaminase (CCBL, K00816); kynurenine/2-aminoadipate aminotransferase (AADAT, KAT2, K00825); kynurenine aminotransferase (BNA3, K14264). Genes: human KYAT3, KYAT1, AADAT; budding yeast BNA3.
  4-(2-Amino-3-hydroxyphenyl)-2,4-dioxobutanoate => Xanthurenic acid. Reaction R03954: Xanthurenic acid + H2O <=> 4-(2-Amino-3-hydroxyphenyl)-2,4-dioxobutanoate [EC 2.6.1.63, 2.6.1.7]. Enzyme: kynurenine---glyoxylate transaminase.
  Xanthurenic acid => 8-Methoxykynurenate. Reaction R03955: Xanthurenic acid + S-Adenosyl-L-methionine <=> 8-Methoxykynurenate + S-Adenosyl-L-homocysteine [EC 2.1.1.-].
  3-Hydroxy-L-kynurenine => 3-Hydroxykynurenamine. Reaction R04172: 3-Hydroxy-L-kynurenine <=> 3-Hydroxykynurenamine + CO2 [EC 4.1.1.-].
  3-Hydroxykynurenamine => 4,8-Dihydroxyquinoline. Reaction R04907: 3-Hydroxykynurenamine + Oxygen <=> 4,8-Dihydroxyquinoline + Ammonia + Hydrogen peroxide [EC 1.4.3.4]. Catalysed by monoamine oxidase (MAO, aofH, K00274). Genes: human MAOA, MAOB.
  2-Aminomuconate semialdehyde => Picolinic acid. Reaction R11022: 2-Aminomuconate semialdehyde <=> Picolinic acid + H2O. Non-enzymatic.
  2-Aminomuconate => 2-Oxoadipate. Reaction R01937: 2-Oxoadipate + Ammonia + NAD+ <=> 2-Aminomuconate + NADH + H+ + H2O [EC 1.5.1.-].
  2-Oxoadipate => Glutaryl-CoA. Reaction R01933: 2-Oxoadipate + CoA + NAD+ <=> Glutaryl-CoA + CO2 + NADH + H+ [EC 1.2.1.-]. Catalysed by dihydrolipoyl dehydrogenase (DLD, lpd, K00382); 2-oxoglutarate dehydrogenase E2 component (dihydrolipoamide succinyltransferase) (DLST, sucB, K00658); 2-oxoadipate dehydrogenase E1 component (DHKTD1, K15791). Genes: human DLD, DLST, DHTKD1; budding yeast LPD1, KGD2; Arabidopsis mtLPD1, LPD1, mtLPD2, AT4G16155, AT4G26910, AT5G55070; E. coli lpd, sucB.
  Glutaryl-CoA => Crotonoyl-CoA. Reaction R02488: Glutaryl-CoA + Electron-transferring flavoprotein <=> Crotonoyl-CoA + Reduced electron-transferring flavoprotein + CO2 [EC 1.3.8.6]. Catalysed by glutaryl-CoA dehydrogenase (GCDH, gcdH, K00252). Genes: human GCDH.
  Crotonoyl-CoA => (S)-3-Hydroxybutanoyl-CoA. Reaction R03026: (S)-3-Hydroxybutanoyl-CoA <=> Crotonoyl-CoA + H2O [EC 4.2.1.150, 4.2.1.17]. Catalysed by enoyl-CoA hydratase (paaF, echA, K01692); 3-hydroxyacyl-CoA dehydrogenase / enoyl-CoA hydratase / 3-hydroxybutyryl-CoA epimerase (fadJ, K01782); 3-hydroxyacyl-CoA dehydrogenase / enoyl-CoA hydratase / 3-hydroxybutyryl-CoA epimerase / enoyl-CoA isomerase (fadB, K01825); enoyl-CoA hydratase (ECHS1, K07511); enoyl-CoA hydratase / 3-hydroxyacyl-CoA dehydrogenase / 3,2-trans-enoyl-CoA isomerase (EHHADH, K07514); enoyl-CoA hydratase / long-chain 3-hydroxyacyl-CoA dehydrogenase (HADHA, K07515). Genes: human ECHS1, EHHADH, HADHA; Arabidopsis ECHIA; E. coli paaF, fadJ, fadB.
  (S)-3-Hydroxybutanoyl-CoA => Acetoacetyl-CoA. Reaction R01975: (S)-3-Hydroxybutanoyl-CoA + NAD+ <=> Acetoacetyl-CoA + NADH + H+ [EC 1.1.1.35]. Catalysed by 3-hydroxyacyl-CoA dehydrogenase (HADH, K00022); 3-hydroxyacyl-CoA dehydrogenase / enoyl-CoA hydratase / 3-hydroxybutyryl-CoA epimerase (fadJ, K01782); 3-hydroxyacyl-CoA dehydrogenase / enoyl-CoA hydratase / 3-hydroxybutyryl-CoA epimerase / enoyl-CoA isomerase (fadB, K01825); enoyl-CoA hydratase / 3-hydroxyacyl-CoA dehydrogenase / 3,2-trans-enoyl-CoA isomerase (EHHADH, K07514). Genes: human HADH, EHHADH; E. coli fadJ, fadB.
  Acetoacetyl-CoA => Acetyl-CoA. Reaction R00238: 2 Acetyl-CoA <=> CoA + Acetoacetyl-CoA [EC 2.3.1.16, 2.3.1.9]. Catalysed by acetyl-CoA C-acetyltransferase (ACAT, atoB, K00626). Genes: human ACAT1, ACAT2; budding yeast ERG10; Arabidopsis AACT1, ACAT2; E. coli atoB, yqeF.
  2-Aminomuconate => 2-Oxoadipate. Reaction R01938: 2-Oxoadipate + Ammonia + NADP+ <=> 2-Aminomuconate + NADPH + H+ + H2O [EC 1.5.1.-].
  2-Aminomuconate => gamma-Oxalocrotonate. Reaction R03887: 2-Aminomuconate + H2O <=> gamma-Oxalocrotonate + Ammonia [EC 3.5.99.5]. Catalysed by 2-aminomuconate deaminase (amnD, K15067).
  5-Hydroxy-L-tryptophan => 5-Hydroxyindolepyruvate. Reaction R02700: 5-Hydroxy-L-tryptophan + 2-Oxoglutarate <=> 5-Hydroxyindolepyruvate + L-Glutamate [EC 2.6.1.27]. Catalysed by tryptophan aminotransferase (Tam1, K14265).
  5-Hydroxy-L-tryptophan => 5-Hydroxy-N-formylkynurenine. Reaction R02702: 5-Hydroxy-L-tryptophan + Oxygen <=> 5-Hydroxy-N-formylkynurenine [EC 1.13.11.52]. Catalysed by indoleamine 2,3-dioxygenase (IDO, INDO, K00463). Genes: human IDO2, IDO1; budding yeast BNA2.
  5-Hydroxy-N-formylkynurenine => 5-Hydroxykynurenine. Reaction R04911: 5-Hydroxy-N-formylkynurenine + H2O <=> 5-Hydroxykynurenine + Formate [EC 3.5.1.9]. Catalysed by arylformamidase (AFMID, K01432); arylformamidase (kynB, K07130); kynurenine formamidase (BNA7, K14263). Genes: human AFMID; budding yeast BNA7.
  5-Hydroxykynurenine => 5-Hydroxykynurenamine. Reaction R04909: 5-Hydroxykynurenamine + CO2 <=> 5-Hydroxykynurenine [EC 4.1.1.28]. Catalysed by aromatic-L-amino-acid/L-tryptophan decarboxylase (DDC, TDC, K01593). Genes: human DDC; Arabidopsis AAS.
  5-Hydroxykynurenamine => 4,6-Dihydroxyquinoline. Reaction R04908: 5-Hydroxykynurenamine + H2O + Oxygen <=> 4,6-Dihydroxyquinoline + Ammonia + Hydrogen peroxide + H2O [EC 1.4.3.4]. Catalysed by monoamine oxidase (MAO, aofH, K00274). Genes: human MAOA, MAOB.
  5-Hydroxykynurenine => 4-(2-Amino-5-hydroxyphenyl)-2,4-dioxobutanoate. Reaction R04913: 5-Hydroxykynurenine + 2-Oxo acid <=> 4-(2-Amino-5-hydroxyphenyl)-2,4-dioxobutanoate + Amino acid [EC 2.6.1.-].
  4-(2-Amino-5-hydroxyphenyl)-2,4-dioxobutanoate => 6-Hydroxykynurenate. Reaction R04914: 4-(2-Amino-5-hydroxyphenyl)-2,4-dioxobutanoate <=> 6-Hydroxykynurenate + H2O. Non-enzymatic.
  Serotonin => 5-Hydroxyindoleacetaldehyde. Reaction R02908: Serotonin + H2O + Oxygen <=> 5-Hydroxyindoleacetaldehyde + Ammonia + Hydrogen peroxide [EC 1.4.3.4]. Catalysed by monoamine oxidase (MAO, aofH, K00274). Genes: human MAOA, MAOB.
  5-Hydroxyindoleacetaldehyde => 5-Hydroxyindoleacetate. Reaction R04903: 5-Hydroxyindoleacetaldehyde + NAD+ + H2O <=> 5-Hydroxyindoleacetate + H+ + NADH [EC 1.2.1.3]. Catalysed by aldehyde dehydrogenase (NAD+) (ALDH, K00128); aldehyde dehydrogenase family 9 member A1 (ALDH9A1, K00149); aldehyde dehydrogenase family 7 member A1 (ALDH7A1, K14085). Genes: human ALDH2, ALDH1B1, ALDH3A2, ALDH9A1, ALDH7A1; budding yeast ALD5, HFD1, ALD3, ALD2, ALD4, ALD6; Arabidopsis ALDH2B7, ALDH3H1, ALDH2B4, ALDH22A1, ALDH3I1, ALDH3F1, ALDH7B4.
  5-Hydroxyindoleacetate => 5-Methoxyindoleacetate. Reaction R04905: S-Adenosyl-L-methionine + 5-Hydroxyindoleacetate <=> S-Adenosyl-L-homocysteine + 5-Methoxyindoleacetate [EC 2.1.1.4]. Catalysed by acetylserotonin O-methyltransferase (ASMT, K00543). Genes: human ASMT.
  Reaction R04906: 5-Hydroxyindoleacetate <=> 5-Hydroxyindoleacetylglycine [EC 6.3.2.-].
  5-Hydroxyindoleacetaldehyde => 5-Hydroxyindoleacetate. Reaction R04904: 5-Hydroxyindoleacetaldehyde + Oxygen + H2O <=> 5-Hydroxyindoleacetate + Hydrogen peroxide [EC 1.2.3.1]. Catalysed by aldehyde oxidase (AOX, K00157). Genes: human AOX1.
  Serotonin => Formyl-5-hydroxykynurenamine. Reaction R02909: Serotonin + Oxygen <=> Formyl-5-hydroxykynurenamine [EC 1.13.11.52]. Catalysed by indoleamine 2,3-dioxygenase (IDO, INDO, K00463). Genes: human IDO2, IDO1; budding yeast BNA2.
  Serotonin => N-Methylserotonin. Reaction R02910: S-Adenosyl-L-methionine + Serotonin <=> S-Adenosyl-L-homocysteine + N-Methylserotonin [EC 2.1.1.49]. Catalysed by methyltransferase (INMT, TEMT, K00562). Genes: human INMT.
  Serotonin => 5-Methoxytryptamine. Reaction R02912: Serotonin + 5-Methyltetrahydrofolate <=> 5-Methoxytryptamine + Tetrahydrofolate [EC 2.1.1.-].
  Melatonin => Formyl-N-acetyl-5-methoxykynurenamine. Reaction R03628: Melatonin + Oxygen <=> Formyl-N-acetyl-5-methoxykynurenamine [EC 1.13.11.52]. Catalysed by indoleamine 2,3-dioxygenase (IDO, INDO, K00463). Genes: human IDO2, IDO1; budding yeast BNA2.
  Melatonin => 6-Hydroxymelatonin. Reaction R03629: Melatonin + [Reduced NADPH---hemoprotein reductase] + Oxygen <=> 6-Hydroxymelatonin + [Oxidized NADPH---hemoprotein reductase] + H2O [EC 1.14.14.1]. Catalysed by cytochrome P450 family 1 subfamily A1 (CYP1A1, K07408); cytochrome P450 family 1 subfamily A2 (CYP1A2, K07409); cytochrome P450 family 1 subfamily B1 (CYP1B1, K07410); cytochrome P450 / NADPH-cytochrome P450 reductase (cypD_E, CYP102A, K14338). Genes: human CYP1A1, CYP1A2, CYP1B1.
  Tryptamine => Indole-3-acetaldehyde. Reaction R02173: Tryptamine + H2O + Oxygen <=> Indole-3-acetaldehyde + Ammonia + Hydrogen peroxide [EC 1.4.3.22, 1.4.3.4]. Catalysed by monoamine oxidase (MAO, aofH, K00274); diamine oxidase (AOC1, ABP1, K11182). Genes: human MAOA, MAOB, AOC1.
  Tryptamine => N-Methyltryptamine. Reaction R02174: S-Adenosyl-L-methionine + Tryptamine <=> S-Adenosyl-L-homocysteine + N-Methyltryptamine [EC 2.1.1.49]. Catalysed by methyltransferase (INMT, TEMT, K00562). Genes: human INMT.
  Tryptamine => N-Hydroxyl-tryptamine. Reaction R08604: Tryptamine + Oxygen + NADPH <=> N-Hydroxyl-tryptamine + H2O + NADP+ [EC 1.14.13.-].
  Reaction R08605: N-Hydroxyl-tryptamine <=> Indole-3-acetaldehyde oxime [EC 2.5.1.-].
  2,3-Dihydroxyindole => Anthranilate. Reaction R00983: 2,3-Dihydroxyindole + Oxygen <=> Anthranilate + CO2 [EC 1.13.11.23]. Enzyme: 2,3-dihydroxyindole 2,3-dioxygenase.

[Other orthologs on the map]
  aromatic amino acid aminotransferase I / 2-aminoadipate transaminase (ARO8, K00838) [EC 2.6.1.57, 2.6.1.39, 2.6.1.27, 2.6.1.5]: budding yeast ARO8
  acetylserotonin O-methyltransferase (MTS1, K29202) [EC 2.1.1.4]

This pathway is Tryptophan metabolism.
KEGG reference pathway map00380
Class: Metabolism > Amino acid metabolism

[Modules]
  Melatonin biosynthesis, animals, tryptophan => serotonin => melatonin (M00037)
  Tryptophan metabolism, tryptophan => kynurenine => 2-aminomuconate (M00038)
  NAD biosynthesis, tryptophan => quinolinate => NAD (M00912)
  Melatonin biosynthesis, plants, tryptophan => serotonin => melatonin (M00936)

[Network elements (human)]
  Serotonin metabolism (N01551)
  NAD biosynthesis (N01723)

[Related pathways]
  Glycolysis / Gluconeogenesis (map00010)
  Benzoate degradation (map00362)
  Phenylalanine, tyrosine and tryptophan biosynthesis (map00400)
  Aminobenzoate degradation (map00627)
  Nicotinate and nicotinamide metabolism (map00760)

[Cross-references]
  GO: 0006568 0009851

[References]
  Woodward AW and Bartel B. Auxin: regulation, action, and interaction. Ann Bot 95:707-35 (2005) doi:10.1093/aob/mci083
  PubMed ids linked to this entry: 15749753
